Organism: Homo sapiens
Source: DisGeNet, disease

Members (3):
1. ALX4, EXT2, PHF21A

Category: Chromosome 11p11.2 Deletion Syndrome